Ligand: isoprenaline
Type: synthetic organic, approved drug

Targets:
1. β1-adrenoceptor (agonist; pEC50 8.1; turkey; PMID 21152092)
2. β1-adrenoceptor [ADRB1] (agonist, full agonist, non-selective; pKi 5.7-7.0; human; PMID 8982677, 2849109, 9131260, 14730417, 20590599, 24250787, 18687809)
3. β1-adrenoceptor [ADRB1] (agonist, full agonist; pEC50 7.7-8.6; human; PMID 20590599, 15716385, 12761341, 18687809)
4. β2-adrenoceptor [ADRB2] (agonist; pEC50 7.8-8.8; human; PMID 12920204, 20590599, 12237261, 35732075, 15044629)
5. β2-adrenoceptor [ADRB2] (agonist, non-selective; pKi 6.3-7.0; human; PMID 8982677, 10531390, 9131260, 14730417, 20590599, 12237261, 23131596)
6. β3-adrenoceptor [ADRB3] (agonist; pEC50 7.2-8.6; human; PMID 8719421, 7921620, 20590599, 32813332, 16129733, 37656760, 23131596)
7. β3-adrenoceptor [ADRB3] (agonist; pKi 5.1-6.2; human; PMID 8982677, 8719421, 7921620, 9117106, 14730417, 14744619, 21152092, 20590599, 24183974)